Signaling pathways in ferroptosis
The Regulation of Ferroptosis by Tumor Suppressor p53 and its Pathway. Juan Liu, et al. Int J Mol Sci. 2020 Nov;21(21):8387. PMC7664917, F2

The signaling pathways in ferroptosis. The metabolic pathways involved in metabolism of cystine and glutamine, GSH, PUFAs and iron modulate lipid peroxidation in cells to regulate ferroptosis. CoQ10: coenzyme Q10; GLS: glutaminase; GSH: glutathione; PUFA: polyunsaturated fatty acid; PUFA-CoA: PUFA-coenzyme A.

Text mining of the figure suggests these Homo sapiens genes: SLC7A11, SLC3A2, ACSL4, GLS, TXNRD1, GPX4, NCOA4
Text mining of the figure suggests these Mus musculus genes: Slc7a11, Slc3a2, Acsl4, Gls, Txnrd1, Gpx4, Ncoa4
